Reaction class: C1a-C1b:*-C1d:C5a-C5a
KEGG reaction class RC00502 (atom-type changes at the reaction centre, the different atoms and the matched atoms)

[Substrate-product pairs]
* Acetyl-CoA / (3S)-Citramalyl-CoA
* Acetyl-CoA / (3S)-Citryl-CoA
* Pyruvate / Parapyruvate
* Pyruvate / 4-Carboxy-4-hydroxy-2-oxoadipate
* Acetyl-CoA / (3R)-Citramalyl-CoA
* Acetyl-CoA / (S)-3-Hydroxy-3-methylglutaryl-CoA

[Reactions]
* (3S)-Citramalyl-CoA <=> Acetyl-CoA + Pyruvate (R00237)
* (3S)-Citryl-CoA <=> Acetyl-CoA + Oxaloacetate (R00354)
* Parapyruvate <=> 2 Pyruvate (R00008)
* 4-Carboxy-4-hydroxy-2-oxoadipate <=> Oxaloacetate + Pyruvate (R00350)
* (3R)-Citramalyl-CoA <=> Acetyl-CoA + Pyruvate (R10674)
* (S)-3-Hydroxy-3-methylglutaryl-CoA <=> Acetyl-CoA + Acetoacetate (R01360)

[Pathways]
* Valine, leucine and isoleucine degradation (rn00280)
* Benzoate degradation (rn00362)
* Butanoate metabolism (rn00650)
* C5-Branched dibasic acid metabolism (rn00660)
* Other carbon fixation pathways (rn00720)
* Metabolic pathways (rn01100)
* Microbial metabolism in diverse environments (rn01120)
* Carbon metabolism (rn01200)

[Orthologs]
* hydroxymethylglutaryl-CoA lyase [EC:4.1.3.4] (K01640)
* malyl-CoA/(S)-citramalyl-CoA lyase [EC:4.1.3.24 4.1.3.25] (K08691)
* 4-hydroxy-4-methyl-2-oxoglutarate aldolase [EC:4.1.3.17] (K10218)
* citryl-CoA lyase [EC:4.1.3.34] (K15234)
* (S)-citramalyl-CoA lyase [EC:4.1.3.25] (K18292)
* (R)-citramalyl-CoA lyase [EC:4.1.3.46] (K18314)
